# GJD3
Organism: Homo sapiens
Protein name: Gap junction delta-3 protein

Receptors in cell-cell communication lists:
- GJD3 (Gap junction delta-3 protein): listed by NeuronChatDB; Gap junction protein